Data on one enzyme class from the literature (BRENDA)
Reaction: S-adenosyl-L-methionine + a uridine in tRNA = S-methyl-5'-thioadenosine + a 3-[(3S)-3-amino-3-carboxypropyl]uridine in tRNA

Substrates and products:
- S-adenosyl-L-methionine + tRNAPhe -> 5'-methylthioadenosine + tRNA 3-(3-amino-3-carboxypropyl) uridine (methyl-deficient tRNAPhe, extra-region contains G-U-C instead of m7G-X-C, in vitro); Escherichia coli, Escherichia coli B / ATCC 11303 [Nishimura 1974]

Metals and ions:
- Mg2+ (required); Escherichia coli [Nishimura 1974]

pH optimum:
- 8.7; Escherichia coli [Nishimura 1974]

Purification:
- strain B, partial; Escherichia coli [Nishimura 1974]

Enzyme: EC 2.5.1.25: tRNA-uridine aminocarboxypropyltransferase.
Class: Transferases > Transferring alkyl or aryl groups, other than methyl groups > Transferring alkyl or aryl groups, other than methyl groups (only sub-subclass identified to date)
Protein:
- Escherichia coli, Escherichia coli B / ATCC 11303 [Nishimura 1974]

References:
[Nishimura 1974] Nishimura, S.; Taya, Y.; Kuchino, Y.; Ohashi, Z. Enzymatic synthesis of 3-(3-amino-3-carboxypropyl)uridine in Escherichia coli phenylalanine transfer RNA: transfer of the 3-amino-acid-3-carboxypropyl group from S-adenosylmethionine (1974), Biochem. Biophys. Res. Commun., 57, 702-708.